Reaction: 4 CO2 + 4 3-Oxohexanoyl-[acp] + 15 ACP = 15 Butyryl-ACP + 4 Malonyl-acyl-carrierprotein-
Not balanced or not checked.
Compounds:
- CO2 (MNXM13; chebi:16526), CO2, charge 0, SMILES O=C=O
- 3-Oxohexanoyl-[acp] (MNXM728607; seedM:cpd11486)
- ACP (MNXM740696; seedM:cpd11493)
- Butyryl-ACP (MNXM728734; seedM:cpd11464)
- Malonyl-acyl-carrierprotein- (MNXM731940; seedM:cpd11492)

The same reaction in each source database:
- ModelSEED: 18 H+ + 15 Butyryl-ACP + 4 Malonyl-acyl-carrierprotein- = 4 CO2 + 4 3-Oxohexanoyl-[acp] + 15 ACP

Names: R_butyryl_[acyl_carrier_protein]_malonyl_[acyl_carrier_protein]_C_acyltransferase__decarboxylating_; R_R04952_c; R_butyryl_[acyl_carrier_protein]_malonyl_[acyl_carrier_protein]_C_acyltransferase_decarboxylating_; R_R04952_p

Source identifiers: ModelSEED rxn31460, ModelSEED rxn31461
MetaNetX MNXR179811
